L-aspartate degradation I

Organisms with evidence: Haloferax mediterranei, Pseudoalteromonas haloplanktis TAC125, Rattus norvegicus, Saccharomyces cerevisiae, Sulfolobus solfataricus
Source: MetaCyc

Reactions in order:
1. L-aspartate + 2-oxoglutarate <=> oxaloacetate + L-glutamate (EC 2.6.1.1; ASPAMINOTRANS-RXN)
   enzyme: aspartate aminotransferase [Pseudoalteromonas haloplanktis], encoded by aspC (Q3IED5)
   enzyme: aspartate transaminase [Rattus norvegicus], encoded by Got1 (P13221)
   enzyme: aspartate aminotransferase [Sus scrofa], encoded by GOT1 (P00503); cofactors: pyridoxal 5'-phosphate; inhibited by glutarate, maleate, succinate, adipate; located in cytosol
   enzyme: aspartate transaminase [Panicum miliaceum], encoded by AAT3 (Q43305); located in mitochondrion
   enzyme: aspartate aminotransferase [Methanocaldococcus jannaschii], encoded by serC (MJ0959)
   enzyme: aspartate aminotransferase [Saccharomyces cerevisiae], encoded by AAT2 (YLR027C); cofactors: pyridoxal 5'-phosphate
   enzyme: aspartate aminotransferase [Homo sapiens], encoded by GOT1 (P17174); located in cytosol
   enzyme: aspartate aminotransferase [Sulfolobus solfataricus], encoded by aspB-2 (SSO0897); cofactors: pyridoxal 5'-phosphate; inhibited by sodium tetrahydridoborate
   enzyme: aspartate transaminase [Escherichia coli], encoded by aspC (b0928); cofactors: pyridoxal 5'-phosphate; inhibited by (S)-4-amino-4,5-dihydro-2-thiophenecarboxylate, maleate (competitive), 2-methylaspartate (allosteric); located in cytosol
   enzyme: aspartate aminotransferase, gene not recorded

Genes (7): aspC, Got1, GOT1, AAT3, serC, AAT2, aspB-2

Identifier: ASPARTATE-DEG1-PWY
Pathway class: L-aspartate Degradation
Part of: L-asparagine degradation III (mammalian)
Expected taxonomic range: Eukaryota; Archaea; Bacteria

Summary:
In prokaryotes and eukaryotes the four-carbon amino acid aspartate is converted to the corresponding keto acid oxaloacetate by transamination using α-ketoglutarate as acceptor of the amino group. This reversible reaction also biosynthesizes aspartate (see pathway L-aspartate biosynthesis). Oxaloacetate is a tricarboxylic acid (TCA) cycle intermediate, as shown in the pathway link. Oxaloacetate can also be converted by phosphoenolpyruvate carboxykinase to phosphoenolpyruvate for use in gluconeogenesis (see pathway gluconeogenesis I). Aspartate is therefore a link between amino acid and carbohydrate metabolism. In addition, aspartate is a precursor for the biosynthesis of many other compounds including lysine, threonine, methionine and NAD+ (see aspartate superpathway and L-aspartate biosynthesis).

There are also several other routes for aspartate degradation. In mammals and most land vertebrates, aspartate can be degraded by entering the urea cycle at the point of citrulline, and is ultimately converted to fumarate (see pathway urea cycle). In another eukaryotic route, aspartate is degraded to malate as part of the reversible malate-aspartate shuttle found in liver, heart and kidney. This is one of several shuttle mechanisms used to transfer electrons from cytosolic NADH produced by glycolysis into the mitochondrion, because NADH itself cannot cross the inner mitochondrial membrane (see pathway L-aspartate degradation II). In prokaryotes, aspartate can be degraded to fumarate by aspartate ammonia-lyase (see pathway L-glutamate degradation II). [Voet04] [Gottschalk86] [Salway04a]
